triacylglycerol degradation

Organism: Mus musculus
Source: MouseCyc (gene list; steps from MetaCyc)

Identifier: LIPAS-PWY
Synonyms: triacylglyceride degradation; triacylglycerol hydrolysis; lipolysis
Pathway class: Fatty Acid and Lipid Degradation
Linked pathways: a 1-monoglyceride -> monoacylglycerol metabolism; a triglyceride -> triacylglycerol biosynthesis
Expected taxonomic range: Eukaryota; Bacteria; Archaea
Key reactions: triacylglycerol lipase
References: PMID 16135509, 10515935, 16916618, 16473965, 20554061, 22345606, 16267052, 20016004, 20332534

Summary (from the reference record of this pathway):
Triacylglycerol (TAG) degradation is critical to many plants for which lipids rather than carbohydrates are the major seed storage reserves. The breakdown of the seed storage lipid provides carbon skeletons and energy that can drive postgerminative plant growth before the plant root system and photosynthetic capacity are fully established.

TAG degradation occurs in the seed oil body where TAG is deposited and stored. The liberated free fatty acids are transported to glyoxysomes where they are converted to acetyl-CoAs via the beta oxidation pathway ( fatty acid β-oxidation II (peroxisome)). The acetyl-CoAs are eventually converted to carbohydrates via glyoxylate cycle ( superpathway of glyoxylate cycle and fatty acid degradation). It is generally thought that the hydrolytic attack of TAG primarily occurs at the sn-1 or sn-3 positions but not the sn-2 position. Sn-2 monoacylglycerols are naturally racemized to sn-1 monoacylglycerols to be completely hydrolyzed by monoacylglycerol lipases (pg255 in [Dey97a]).

Despite the importance of the pathway for plants, there is still not much known about the plant enzymes and genes of the pathway, especially di- and mono-acylglycerol lipases. To date, only an Arabidopsis triacylglycerol lipase has been biochemically and genetically proven to play a role in the breakdown of seed storage TAG during seed germination.

In Saccharomyces cerevisiae the degradation of TAG and phospholipids is taking place in the lipid droplets [PMID 16916618, 22345606] where all the tri- to monoacylglycerol lipases of yeast have been shown to be located and enzymatically active [PMID 10515935, 16135509]. The major TAG lipase TGL3p also exhibited DAG lipase activity in vitro [PMID 16267052]. The other TAG lipase of importance in yeast, i.e. TGL4 has even been demonstrated to represent a multi-functional enzyme which also acts as steryl ester hydrolase, sn-1 and sn-2 phospholipase A2 and acyl-CoA dependent lysophospholipid acyltransferase [PMID 20332534]. In addition, the TAG lipase TGL5 has been found to be bifunctional and furthermore catalyzes the acylation of lysophosphilipids [PMID 20016004] indicating that TAG lipase enzymes of yeast are likewise involved in catabolic and anabolic pathways of fatty acid metabolism. The in vivo and in vitro activity of the only monoacylglycerol lipase (MGL) in yeast encoded by YJU3 has been demonstrated in Δyju3 mutants which showed no MGL activity but could be rescued by murine monoacylglycerol lipase (mMGL). Moreover, heterologous expressed and purified YJU3 enzyme efficiently hydrolyzed both 1-oleoyl-sn-glycerol and 2-oleoylglycerol to yield glycerol and oleate [PMID 20554061].

Reaction steps:
1. a triacyl-sn-glycerol + H2O => a 1,2-diacyl-sn-glycerol + a fatty acid + H+ (EC 3.1.1.34, 3.1.1.3; TRIACYLGLYCEROL-LIPASE-RXN)
2. a 1,2-diacyl-sn-glycerol + H2O => a 2-acylglycerol + a fatty acid + H+ (EC 3.1.1.116, 3.1.1.79, 3.1.1.34; RXN-1602)
3. a 2-acylglycerol + H2O => glycerol + a fatty acid + H+ (EC 3.1.1.23, 3.1.1.79; RXN-7952)

Genes (15): Cel, Lipc, Pnpla3, Lipg, Pnliprp2, Pnliprp1, Lipk, Lipf, AI747699, Daglb, Dagla, Pnpla2, Lipe, Mgll, Abhd12
